Components of the AhR-mediated lacZ reporter assay
Cooperation of heat shock protein 90 and p23 in aryl hydrocarbon receptor signaling. Marc B. Cox, et al. Cell Stress Chaperones. 2004 Mar;9(1):4-20. PMC1065305, F1

Components of the AhR-mediated lacZ reporter assay. The key elements of the β-galactosidase (lacZ) reporter plasmids (pLXRE5-Z and pTXRE5-Z) and the AHR-GAL 1,10 promoter-ARNT expression construct in chromosome III are shown. The reporter plasmids are centromeric (low copy number) and contain either leucine or tryptophan biosynthetic pathway genes as selectable markers, respectively. AhR/Arnt-mediated expression of the lacZ reporter gene is driven by 5 upstream AHREs. AhR, aryl hydrocarbon receptor; Arnt, aryl hydrocarbon nuclear translocator; AHRE, aryl hydrocarbon response elements

Possible Homo sapiens genes, matched automatically to the figure's text: AHR, ARNT, GAL
